Pathway figure: A model for functional antagonism between the PGD2-DP pathway and the PGE2-EP3 pathway in development of allergic inflammation associated with asthma
Paper: Physiology and pathophysiology of prostanoid receptors. Shuh Narumiya. Proc Jpn Acad Ser B Phys Biol Sci. 2007 Dec;83(9-10):296-319. PMC3859365, F7
Text mining of the figure suggests these Homo sapiens genes: PTGDS, HPGDS, IGHE, PTGER3, SPACA9, SPG21

Caption: A model for functional antagonism between the PGD2-DP pathway and the PGE2-EP3 pathway in development of allergic inflammation associated with asthma. PGD2 is released in response to mast cell activation and facilitates allergic inflammation at least in part by acting at DP in the airway epithelium. On the other hand, PGE2 is produced in the surrounding tissues during mast cell activation and suppresses development of allergic inflammation by inhibiting induction of various asthma-related genes in the epithelium.
